MNXR191041: Fatty acid oxidation tetradecansoyl CoA peroxisomal

Reaction: 3 NADH (MNXM10) + 3 acetyl-CoA (MNXM1104266) + octadecanoyl-CoA (MNXM1104352) + 3 H(+) (MNXM1) + 3 H2O2 (MNXM732620) = tetracosanoyl-CoA (MNXM1104012) + 3 CoA (MNXM727276) + 3 O2 (MNXM735438) + 3 NAD(+) (MNXM8) + 3 H2O (WATER)
Mass and charge balanced.
Compounds:
- NADH (MNXM10; chebi:57945), C21H27N7O14P2, charge -2, SMILES NC(=O)C1=CN([C@@H]2O[C@H](COP(=O)([O-])OP(=O)([O-])OC[C@H]3O[C@@H](N4C=NC5=C4N=CN=C5N)[C@H](O)[C@@H]3O)[C@@H](O)[C@H]2O)C=CC1
- acetyl-CoA (MNXM1104266; chebi:57288), C23H34N7O17P3S, charge -4, SMILES CC(=O)SCCNC(=O)CCNC(=O)[C@H](O)C(C)(C)COP(=O)([O-])OP(=O)([O-])OC[C@H]1O[C@@H](N2C=NC3=C2N=CN=C3N)[C@H](O)[C@@H]1OP(=O)([O-])[O-]
- octadecanoyl-CoA (MNXM1104352; chebi:57394), C39H66N7O17P3S, charge -4, SMILES CCCCCCCCCCCCCCCCCC(=O)SCCNC(=O)CCNC(=O)[C@H](O)C(C)(C)COP(=O)([O-])OP(=O)([O-])OC[C@H]1O[C@@H](N2C=NC3=C2N=CN=C3N)[C@H](O)[C@@H]1OP(=O)([O-])[O-]
- H(+) (MNXM1; mnx:PROTON), H, charge 1, SMILES [H+]
- H2O2 (MNXM732620; chebi:16240), H2O2, charge 0, SMILES [H]OO[H]
- tetracosanoyl-CoA (MNXM1104012; chebi:65052), C45H78N7O17P3S, charge -4, SMILES CCCCCCCCCCCCCCCCCCCCCCCC(=O)SCCNC(=O)CCNC(=O)[C@H](O)C(C)(C)COP(=O)([O-])OP(=O)([O-])OC[C@H]1O[C@@H](N2C=NC3=C2N=CN=C3N)[C@H](O)[C@@H]1OP(=O)([O-])[O-]
- CoA (MNXM727276; chebi:57287), C21H32N7O16P3S, charge -4, SMILES CC(C)(COP(=O)([O-])OP(=O)([O-])OC[C@H]1O[C@@H](N2C=NC3=C2N=CN=C3N)[C@H](O)[C@@H]1OP(=O)([O-])[O-])[C@@H](O)C(=O)NCCC(=O)NCCS
- O2 (MNXM735438; chebi:15379), O2, charge 0, SMILES O=O
- NAD(+) (MNXM8; chebi:57540), C21H26N7O14P2, charge -1, SMILES NC(=O)C1=CC=C[N+]([C@@H]2O[C@H](COP(=O)([O-])OP(=O)([O-])OC[C@H]3O[C@@H](N4C=NC5=C4N=CN=C5N)[C@H](O)[C@@H]3O)[C@@H](O)[C@H]2O)=C1
- H2O (WATER; mnx:WATER), H2O, charge 0, SMILES [H]O[H]

The same reaction in each source database:
- BiGG FAO240p (Fatty acid oxidation tetradecansoyl CoA peroxisomal): 3 Acetyl-CoA + 3 Hydrogen peroxide + 3 H+ + 3 Nicotinamide adenine dinucleotide - reduced + Stearoyl-CoA (n-C18:0CoA) = 3 Coenzyme A + 3 H2O H2O + 3 Nicotinamide adenine dinucleotide + 3 O2 O2 + Tetracosanoyl CoA   n C240CoA  C45H78N7O17P3S
- ModelSEED rxn09463 (fatty acid oxidation (tetradecansoyl-CoA), peroxisomal; FAO240p; fatty acid oxidation (tetradecansoyl-CoA)): 3 H2O + 3 NAD + 3 O2 + 3 CoA + Lignoceroyl-CoA = 3 NADH + 3 Acetyl-CoA + 3 H2O2 + 3 H+ + strcoa
